MTRNR2L9 (MT-RNR2-like 9)
Signalling relations curated in SPIKE. Organism: Homo sapiens.

- Member of: Humanin (family)